Pathway: CTP biosynthesis via de novo pathway
Organism: Cereibacter sphaeroides (strain ATCC 17025 / ATH 2.4.3) (Rhodobacter sphaeroides)

Class: Pyrimidine metabolism

Sub-pathway: UDP from UMP (UMPK route)
Step 1 of 1: Uridylate kinase, gene pyrH (Rsph17025_2153), UniProt A4WUH9, EC 2.7.4.22
  UMP + ATP = UDP + ADP [RHEA:24400]
  Regulation: Allosterically activated by GTP. Inhibited by UTP.
  Location: Cytoplasm
  Function: Catalyzes the reversible phosphorylation of UMP to UDP.
  Evidence for the pathway: by sequence model

Sub-pathway: CTP from UDP
Step 2 of 2: CTP synthase, gene pyrG (Rsph17025_0873), UniProt A4WQW2, EC 6.3.4.2
  UTP + L-glutamine + ATP + H2O = CTP + L-glutamate + ADP + phosphate + 2 H(+) [RHEA:26426]
  L-glutamine + H2O = L-glutamate + NH4(+) [RHEA:15889]
  UTP + NH4(+) + ATP = CTP + ADP + phosphate + 2 H(+) [RHEA:16597]
  Regulation: Allosterically activated by GTP, when glutamine is the substrate; GTP has no effect on the reaction when ammonia is the substrate. The allosteric effector GTP functions by stabilizing the protein conformation that binds the tetrahedral intermediate(s) formed during glutamine hydrolysis. Inhibited by the product CTP, via allosteric rather than competitive inhibition.
  Function: Catalyzes the ATP-dependent amination of UTP to CTP with either L-glutamine or ammonia as the source of nitrogen. Regulates intracellular CTP levels through interactions with the four ribonucleotide triphosphates.
  Evidence for the pathway: by sequence model
